RHEA:62588: 2-hydroxy-2-(4-hydroxyphenyl)acetate + H(+) = 4-hydroxybenzyl alcohol + CO2

Left side:
- 2-hydroxy-2-(4-hydroxyphenyl)acetate [4-hydroxymandelate]: CHEBI:32804; formula C8H7O4, charge -1; SMILES O=C([O-])C(O)c1ccc(O)cc1
- H(+) [hydron]: CHEBI:15378; formula H, charge 1; SMILES [H+]
Right side:
- 4-hydroxybenzyl alcohol [p-hydroxybenzyl alcohol]: CHEBI:67410; formula C7H8O2, charge 0; SMILES OCc1ccc(O)cc1
- CO2 [carbon dioxide]: CHEBI:16526; formula CO2, charge 0; SMILES O=C=O
Reaction SMILES (left to right): O=C([O-])C(O)C1=CC=C(O)C=C1.[H+]>>OCC1=CC=C(O)C=C1.O=C=O
Status: approved, chemically balanced.

Enzymes curated in Swiss-Prot (2 proteins, 1 organisms):
- Clostridioides difficile (Peptoclostridium difficile): hpdC, 4-hydroxyphenylacetate decarboxylase small subunit (Q84F15; physiological direction left-to-right; experimental; PMID:11231288); hpdB, 4-hydroxyphenylacetate decarboxylase glycyl radical subunit (Q84F16; physiological direction left-to-right; experimental; PMID:11231288)

Literature: PMID:11231288
